Regulator: CUP2
Species: Saccharomyces cerevisiae S288C
Database: Saccharomyces Genome Database
Regulator gene: YGL166W, Cup2p

Activated targets (3):
- CUP1-1 (YHR053C), metallothionein CUP1-1: cellular response to copper ion
- CUP1-2 (YHR055C), metallothionein CUP1-2: cellular response to copper ion
- FET3 (YMR058W), ferroxidase FET3: cellular response to copper ion
